Osmoregulated periplasmic glucan (OPG) biosynthesis in Escherichia coli O7:K1 (strain IAI39 / ExPEC)

Class: Glycan metabolism

Member: Phosphoglycerol transferase I, gene mdoB (ECIAI39_4832), UniProt B7NVC9, EC 2.7.8.20
  a phosphatidylglycerol + a membrane-derived-oligosaccharide D-glucose = a 1,2-diacyl-sn-glycerol + a membrane-derived-oligosaccharide 6-(glycerophospho)-D-glucose.
  Location: Cell inner membrane; Multi-pass membrane protein
  Evidence for the pathway: by sequence model
Member: Glucans biosynthesis protein C, gene mdoC (ECIAI39_2116), UniProt B7NL87, EC 2.1.-.-
  Location: Cell membrane; Multi-pass membrane protein
  Function: Necessary for the succinyl substitution of periplasmic glucans. Could catalyze the transfer of succinyl residues from the cytoplasmic side of the membrane to the nascent glucan backbones on the periplasmic side of the membrane.
  Evidence for the pathway: by sequence model
Member: Glucans biosynthesis protein G, gene mdoG (ECIAI39_2115), UniProt B7NL86
  Location: Periplasm
  Function: Involved in the biosynthesis of osmoregulated periplasmic glucans (OPGs).
  Evidence for the pathway: by sequence model
